Pathway figure: Recent advances in diverse nanosystems for nitric oxide delivery in cancer therapy
Paper: Recent advances in diverse nanosystems for nitric oxide delivery in cancer therapy. Dan Gao, et al. Acta Pharm Sin B. 2023 Apr;13(4):1498-1521. PMC10149905, F2
Automatic matches of the figure's words to Homo sapiens gene names (unchecked): NBL1, PRKG1, MTG1, SGCB, GUCY1A2, GUCY1A1, GUCY1B1, GUCY1B2, ALDH7A1, PDE2A, PDE9A, PDE10A, PDE11A, PDE1A, PDE1B, PDE1C, PDE3A, PDE3B, PDE4A, PDE4B, PDE4C, PDE4D, PDE6A, PDE6B, PDE6C, PDE7A, PDE7B, PDE8A, PDE8B, PRKAR1A, PRKAR1B, PRKAR2A, PRKAR2B, PRKACA, PRKACB, PRKACG, NOS1, CNGA1, CNGA2, CNGA3, CNGA4, CNGB1, CNGB3, HCN1, HCN2, HCN3, HCN4, DECR1, BRCA2, FANCD2, PSEN1, FMN1, NOS2, NOS3, ENO4

Caption: Nitric oxide synthase (NOS)-dependent (l-Arginine-NO pathway) and independent (Nitrate-nitrite-NO pathway) pathways.
